MNXR201858: reaction in the MetaNetX namespace

Reaction: CoA [side 1] + NAD(+) [side 2] = CoA [side 2] + NAD(+) [side 1]
Mass and charge balanced. Transport between compartments.
Compounds:
- CoA (MNXM727276; chebi:57287), C21H32N7O16P3S, charge -4, SMILES CC(C)(COP(=O)([O-])OP(=O)([O-])OC[C@H]1O[C@@H](N2C=NC3=C2N=CN=C3N)[C@H](O)[C@@H]1OP(=O)([O-])[O-])[C@@H](O)C(=O)NCCC(=O)NCCS
- NAD(+) (MNXM8; chebi:57540), C21H26N7O14P2, charge -1, SMILES NC(=O)C1=CC=C[N+]([C@@H]2O[C@H](COP(=O)([O-])OP(=O)([O-])OC[C@H]3O[C@@H](N4C=NC5=C4N=CN=C5N)[C@H](O)[C@@H]3O)[C@@H](O)[C@H]2O)=C1

The same reaction in each source database:
- Rhea 73167: NAD(+)(in) + CoA(out) = NAD(+)(out) + CoA(in)
